Equation: fluoroacetaldehyde + NAD(+) + H2O = fluoroacetate + NADH + 2 H(+)
Left side:
- fluoroacetaldehyde: CHEBI:14272; formula C2H3FO, charge 0; SMILES O=CCF
- NAD(+) [NAD(1−)]: CHEBI:57540; formula C21H26N7O14P2, charge -1; SMILES NC(=O)c1ccc[n+]([C@@H]2O[C@H](COP(=O)([O-])OP(=O)([O-])OC[C@H]3O[C@@H](n4cnc5c(N)ncnc54)[C@H](O)[C@@H]3O)[C@@H](O)[C@H]2O)c1
- H2O [water]: CHEBI:15377; formula H2O, charge 0; SMILES O
Right side:
- fluoroacetate: CHEBI:18172; formula C2H2FO2, charge -1; SMILES O=C([O-])CF
- NADH [NADH(2−)]: CHEBI:57945; formula C21H27N7O14P2, charge -2; SMILES NC(=O)C1=CN([C@@H]2O[C@H](COP(=O)([O-])OP(=O)([O-])OC[C@H]3O[C@@H](n4cnc5c(N)ncnc54)[C@H](O)[C@@H]3O)[C@@H](O)[C@H]2O)C=CC1
- 2 x H(+) [hydron]: CHEBI:15378; formula H, charge 1; SMILES [H+]
Reaction SMILES (left to right): [H]C(=O)CF.NC(=O)C1=CC=C[N+]([C@@H]2O[C@H](COP(=O)([O-])OP(=O)([O-])OC[C@H]3O[C@@H](N4C=NC5=C4N=CN=C5N)[C@H](O)[C@@H]3O)[C@@H](O)[C@H]2O)=C1.[H]O[H]>>O=C([O-])CF.NC(=O)C1=CN([C@@H]2O[C@H](COP(=O)([O-])OP(=O)([O-])OC[C@H]3O[C@@H](N4C=NC5=C4N=CN=C5N)[C@H](O)[C@@H]3O)[C@@H](O)[C@H]2O)C=CC1.[H+].[H+]
Status: approved, chemically balanced.
Specific form of: an aldehyde + NAD(+) + H2O = a carboxylate + NADH + 2 H(+) (RHEA:16185)

Enzymes curated in Swiss-Prot (1 proteins, 1 organisms):
- Streptantibioticus cattleyicolor (strain ATCC 35852 / DSM 46488 / JCM 4925 / NBRC 14057 / NRRL 8057) (Streptomyces cattleya): SCAT_0945 (F8JX40; experimental; PMID:11571203)

Literature: PMID:12738270, PMID:11571203

Enzyme classification: EC 1.2.1.69, fluoroacetaldehyde dehydrogenase
Gene Ontology function: GO:0033723 fluoroacetaldehyde dehydrogenase (NAD+) activity
Cross-references: MetaCyc RXN-11746; KEGG R07156
Rhea entry RHEA:16677.
